EC 2.5.1.58: protein farnesyltransferase (BRENDA) (part 6 of 11)
Reaction: farnesyl diphosphate + protein-cysteine = S-farnesyl protein + diphosphate

Labadie, G.R.; Viswanathan, R.; Poulter, C.D. Farnesyl diphosphate analogues with omega-bioorthogonal azide and alkyne functional groups for protein farnesyl transferase-catalyzed ligation reactions (2007), J. Org. Chem., 72, 9291-9297.
Organisms: Saccharomyces cerevisiae
Substrates and products: (1E)-1-[(2E,6E,10E)-12-azido-3,7,11-trimethyldodeca-2,6,10-trien-1-ylidene]-2-oxodiphosphane + protein-cysteine -> ?; 3-(azidomethyl)-N-[(2E,6E,8E)-2,6-dimethyl-8-(oxodiphosphanylidene)octa-2,6-dien-1-yl]aniline + protein-cysteine -> ?; 3-(azidomethyl)-N-[(4E,8E,10E)-4,8-dimethyl-10-(oxodiphosphanylidene)deca-4,8-dien-1-yl]aniline + protein-cysteine -> ?; decadienyl azide diphosphate + protein-cysteine -> ?; farnesyl diphosphate + protein-cysteine -> diphosphate + S-farnesyl protein; [(4E,8E,10E)-4,8-dimethyl-10-(oxodiphosphanylidene)deca-4,8-dien-1-yl]oxyacetonitrile + protein-cysteine -> ?
Cloning: expressed in Escherichia coli
Purification: Ni-NTA column chromatography
Names used: PFTase

Kim, S.J.; Kwon, B.; Kim, S.; Baek, N.; Yang, J.H.; Lee, J.J.; Lee, S.I.; Kwon, Y.; Park, H.W.; Lee, J.H.; Park, J.; Kim, D.K. Farnesyl protein transferase inhibitory components of Lithospermum erythrorhizon (2007), Nat. Prod. Sci., 13, 328-331.
Organisms: Homo sapiens, Rattus norvegicus
Substrates and products: farnesyl diphosphate + protein-cysteine -> diphosphate + S-farnesyl protein [Homo sapiens, Rattus norvegicus]
Inhibitors (-): acetylshikonin (inhibits FTPase activity in a dose-dependent manner) [Homo sapiens, Rattus norvegicus]; deoxyshikonin (inhibits FTPase activity in a dose-dependent manner) [Homo sapiens, Rattus norvegicus]; shikonine (inhibits FTPase activity in a dose-dependent manner) [Homo sapiens, Rattus norvegicus]
Source tissue: brain [Homo sapiens, Rattus norvegicus]
Cloning: expressed in baculovirus [Homo sapiens]
Purification: ammonium sulfate fractionation and Q Sepharose column chromatography [Rattus norvegicus]
Names used: farnesyl protein transferase [Homo sapiens, Rattus norvegicus]; fptase [Homo sapiens, Rattus norvegicus]

de Figueiredo, R.M.; Coudray, L.; Dubois, J. Synthesis and biological evaluation of potential bisubstrate inhibitors of protein farnesyltransferase. Design and synthesis of functionalized imidazoles (2007), Org. Biomol. Chem., 5, 3299-3309.
Organisms: Saccharomyces cerevisiae
Substrates and products: farnesyl diphosphate + dansyl-GCVLS -> diphosphate + S-farnesyl dansyl-GCVLS
Inhibitors (-): BMS-214662 (the commercial name is Zamestra); methyl N-([2-[4-ethoxy-2-(ethoxycarbonyl)-4-oxobutyl]-1-methyl-1H-imidazol-5-yl]methyl)-L-valyl-L-phenylalanyl-L-methioninate; methyl N-([2-[4-ethoxy-2-(ethoxycarbonyl)-4-oxobutyl]-1-methyl-1H-imidazol-5-yl]methyl)-L-valyl-Lisoleucyl-L-alaninate; methyl N-([2-[5-ethoxy-3-(methoxycarbonyl)-5-oxopentyl]-1-methyl-1H-imidazol-5-yl]methyl)-L-valyl-L-isoleucyl-L-alaninate; methyl N-([2-[5-ethoxy-3-(methoxycarbonyl)-5-oxopentyl]-1-methyl-1H-imidazol-5-yl]methyl)-L-valyl-L-phenylalanyl-L-methioninate; methyl N-([2-[6-ethoxy-4-(ethoxycarbonyl)-6-oxohexyl]-1-methyl-1H-imidazol-5-yl]methyl)-L-valyl-L-isoleucyl-L-alaninate; methyl N-([2-[6-ethoxy-4-(ethoxycarbonyl)-6-oxohexyl]-1-methyl-1H-imidazol-5-yl]methyl)-L-valyl-L-phenylalanyl-L-methioninate; N-[[2-(2,3-dicarboxypropyl)-1-methyl-1H-imidazol-5-yl]methyl]-L-valyl-L-isoleucyl-L-alanine; N-[[2-(2,3-dicarboxypropyl)-1-methyl-1H-imidazol-5-yl]methyl]-L-valyl-L-phenylalanyl-L-methionine; N-[[2-(3,4-dicarboxybutyl)-1-methyl-1H-imidazol-5-yl]methyl]-L-valyl-L-isoleucyl-L-alanine; N-[[2-(3,4-dicarboxybutyl)-1-methyl-1H-imidazol-5-yl]methyl]-L-valyl-L-phenylalanyl-L-methionine; N-[[2-(4,5-dicarboxypentyl)-1-methyl-1H-imidazol-5-yl]methyl]-L-valyl-L-phenylalanyl-L-methionine; N-[[2-(4,5-dicarboxypentyl)-1-methyl-1H-imidazol-5-yl]methyl]-L-valyl-Lisoleucyl-L-alanine; tipifarnib
IC50: 0.035 mM for methyl N-([2-[6-ethoxy-4-(ethoxycarbonyl)-6-oxohexyl]-1-methyl-1H-imidazol-5-yl]methyl)-L-valyl-L-phenylalanyl-L-methioninate (in 5.8 mM dithiothreitol, 12 mM MgCl2, 0.012 mM ZnCl2 and 0.09% (w/v) CHAPS, 53 mM Tris-HCl, at pH 7.5 and 30°C); 0.08 mM for N-[[2-(3,4-dicarboxybutyl)-1-methyl-1H-imidazol-5-yl]methyl]-L-valyl-L-isoleucyl-L-alanine (in 5.8 mM dithiothreitol, 12 mM MgCl2, 0.012 mM ZnCl2 and 0.09% (w/v) CHAPS, 53 mM Tris-HCl, at pH 7.5 and 30°C); 0.08 mM for N-[[2-(4,5-dicarboxypentyl)-1-methyl-1H-imidazol-5-yl]methyl]-L-valyl-L-phenylalanyl-L-methionine (in 5.8 mM dithiothreitol, 12 mM MgCl2, 0.012 mM ZnCl2 and 0.09% (w/v) CHAPS, 53 mM Tris-HCl, at pH 7.5 and 30°C); 0.15 mM for N-[[2-(2,3-dicarboxypropyl)-1-methyl-1H-imidazol-5-yl]methyl]-L-valyl-L-phenylalanyl-L-methionine (in 5.8 mM dithiothreitol, 12 mM MgCl2, 0.012 mM ZnCl2 and 0.09% (w/v) CHAPS, 53 mM Tris-HCl, at pH 7.5 and 30°C); 0.18 mM for N-[[2-(4,5-dicarboxypentyl)-1-methyl-1H-imidazol-5-yl]methyl]-L-valyl-Lisoleucyl-L-alanine (in 5.8 mM dithiothreitol, 12 mM MgCl2, 0.012 mM ZnCl2 and 0.09% (w/v) CHAPS, 53 mM Tris-HCl, at pH 7.5 and 30°C); 0.19 mM for methyl N-([2-[5-ethoxy-3-(methoxycarbonyl)-5-oxopentyl]-1-methyl-1H-imidazol-5-yl]methyl)-L-valyl-L-phenylalanyl-L-methioninate (in 5.8 mM dithiothreitol, 12 mM MgCl2, 0.012 mM ZnCl2 and 0.09% (w/v) CHAPS, 53 mM Tris-HCl, at pH 7.5 and 30°C); 0.27 mM for N-[[2-(2,3-dicarboxypropyl)-1-methyl-1H-imidazol-5-yl]methyl]-L-valyl-L-isoleucyl-L-alanine (in 5.8 mM dithiothreitol, 12 mM MgCl2, 0.012 mM ZnCl2 and 0.09% (w/v) CHAPS, 53 mM Tris-HCl, at pH 7.5 and 30°C); 0.34 mM for methyl N-([2-[6-ethoxy-4-(ethoxycarbonyl)-6-oxohexyl]-1-methyl-1H-imidazol-5-yl]methyl)-L-valyl-L-isoleucyl-L-alaninate (in 5.8 mM dithiothreitol, 12 mM MgCl2, 0.012 mM ZnCl2 and 0.09% (w/v) CHAPS, 53 mM Tris-HCl, at pH 7.5 and 30°C); 0.4 mM for N-[[2-(3,4-dicarboxybutyl)-1-methyl-1H-imidazol-5-yl]methyl]-L-valyl-L-phenylalanyl-L-methionine (in 5.8 mM dithiothreitol, 12 mM MgCl2, 0.012 mM ZnCl2 and 0.09% (w/v) CHAPS, 53 mM Tris-HCl, at pH 7.5 and 30°C); 1 mM for methyl N-([2-[4-ethoxy-2-(ethoxycarbonyl)-4-oxobutyl]-1-methyl-1H-imidazol-5-yl]methyl)-L-valyl-L-phenylalanyl-L-methioninate (IC50 above 1 mM, in 5.8 mM dithiothreitol, 12 mM MgCl2, 0.012 mM ZnCl2 and 0.09% (w/v) CHAPS, 53 mM Tris-HCl, at pH 7.5 and 30°C); 1 mM for methyl N-([2-[5-ethoxy-3-(methoxycarbonyl)-5-oxopentyl]-1-methyl-1H-imidazol-5-yl]methyl)-L-valyl-L-isoleucyl-L-alaninate (IC50 above 1 mM, in 5.8 mM dithiothreitol, 12 mM MgCl2, 0.012 mM ZnCl2 and 0.09% (w/v) CHAPS, 53 mM Tris-HCl, at pH 7.5 and 30°C)
Purification: partially purified
Names used: FTase

Hougland, J.L.; Lamphear, C.L.; Scott, S.A.; Gibbs, R.A.; Fierke, C.A. Context-dependent substrate recognition by protein farnesyltransferase (2009), Biochemistry, 48, 1691-1701.
Organisms: Rattus norvegicus
Substrates and products: dansyl-GCVAA + (2E,6E)-farnesyl diphosphate -> dansyl-G-(S-(2E,6E)-farnesyl)CVAA + diphosphate (assay at pH 7.8, 25°C); dansyl-GCVAM + (2E,6E)-farnesyl diphosphate -> dansyl-G-(S-(2E,6E)-farnesyl)CVAM + diphosphate (assay at pH 7.8, 25°C); dansyl-GCVAQ + (2E,6E)-farnesyl diphosphate -> dansyl-G-(S-(2E,6E)-farnesyl)CVAQ + diphosphate (assay at pH 7.8, 25°C); dansyl-GCVAS + (2E,6E)-farnesyl diphosphate -> dansyl-G-(S-(2E,6E)-farnesyl)CVAS + diphosphate (assay at pH 7.8, 25°C); dansyl-GCVCA + (2E,6E)-farnesyl diphosphate -> dansyl-G-(S-(2E,6E)-farnesyl)CVCA + diphosphate (assay at pH 7.8, 25°C); dansyl-GCVCM + (2E,6E)-farnesyl diphosphate -> dansyl-G-(S-(2E,6E)-farnesyl)CVCM + diphosphate (assay at pH 7.8, 25°C); dansyl-GCVCQ + (2E,6E)-farnesyl diphosphate -> dansyl-G-(S-(2E,6E)-farnesyl)CVCQ + diphosphate (assay at pH 7.8, 25°C); dansyl-GCVCS + (2E,6E)-farnesyl diphosphate -> dansyl-G-(S-(2E,6E)-farnesyl)CVCS + diphosphate (assay at pH 7.8, 25°C); dansyl-GCVDA + (2E,6E)-farnesyl diphosphate -> dansyl-G-(S-(2E,6E)-farnesyl)CVDA + diphosphate (assay at pH 7.8, 25°C); dansyl-GCVDM + (2E,6E)-farnesyl diphosphate -> dansyl-G-(S-(2E,6E)-farnesyl)CVDM + diphosphate (assay at pH 7.8, 25°C); dansyl-GCVDQ + (2E,6E)-farnesyl diphosphate -> dansyl-G-(S-(2E,6E)-farnesyl)CVDQ + diphosphate (assay at pH 7.8, 25°C); dansyl-GCVDS + (2E,6E)-farnesyl diphosphate -> dansyl-G-(S-(2E,6E)-farnesyl)CVDS + diphosphate (assay at pH 7.8, 25°C); dansyl-GCVEA + (2E,6E)-farnesyl diphosphate -> dansyl-G-(S-(2E,6E)-farnesyl)CVEA + diphosphate (assay at pH 7.8, 25°C); dansyl-GCVEM + (2E,6E)-farnesyl diphosphate -> dansyl-G-(S-(2E,6E)-farnesyl)CVEM + diphosphate (assay at pH 7.8, 25°C); dansyl-GCVEQ + (2E,6E)-farnesyl diphosphate -> dansyl-G-(S-(2E,6E)-farnesyl)CVEQ + diphosphate (assay at pH 7.8, 25°C); dansyl-GCVES + (2E,6E)-farnesyl diphosphate -> dansyl-G-(S-(2E,6E)-farnesyl)CVES + diphosphate (assay at pH 7.8, 25°C); dansyl-GCVFA + (2E,6E)-farnesyl diphosphate -> dansyl-G-(S-(2E,6E)-farnesyl)CVFA + diphosphate (assay at pH 7.8, 25°C); dansyl-GCVFM + (2E,6E)-farnesyl diphosphate -> dansyl-G-(S-(2E,6E)-farnesyl)CVFM + diphosphate (assay at pH 7.8, 25°C); dansyl-GCVFQ + (2E,6E)-farnesyl diphosphate -> dansyl-G-(S-(2E,6E)-farnesyl)CVFQ + diphosphate (assay at pH 7.8, 25°C); dansyl-GCVFS + (2E,6E)-farnesyl diphosphate -> dansyl-G-(S-(2E,6E)-farnesyl)CVFS + diphosphate (assay at pH 7.8, 25°C); dansyl-GCVGA + (2E,6E)-farnesyl diphosphate -> dansyl-G-(S-(2E,6E)-farnesyl)CVGA + diphosphate (assay at pH 7.8, 25°C); dansyl-GCVGM + (2E,6E)-farnesyl diphosphate -> dansyl-G-(S-(2E,6E)-farnesyl)CVGM + diphosphate (assay at pH 7.8, 25°C); dansyl-GCVGQ + (2E,6E)-farnesyl diphosphate -> dansyl-G-(S-(2E,6E)-farnesyl)CVGQ + diphosphate (assay at pH 7.8, 25°C); dansyl-GCVGS + (2E,6E)-farnesyl diphosphate -> dansyl-G-(S-(2E,6E)-farnesyl)CVGS + diphosphate (assay at pH 7.8, 25°C); dansyl-GCVHA + (2E,6E)-farnesyl diphosphate -> dansyl-G-(S-(2E,6E)-farnesyl)CVHA + diphosphate (assay at pH 7.8, 25°C); dansyl-GCVHM + (2E,6E)-farnesyl diphosphate -> dansyl-G-(S-(2E,6E)-farnesyl)CVHM + diphosphate (assay at pH 7.8, 25°C); dansyl-GCVHQ + (2E,6E)-farnesyl diphosphate -> dansyl-G-(S-(2E,6E)-farnesyl)CVHQ + diphosphate (assay at pH 7.8, 25°C); dansyl-GCVHS + (2E,6E)-farnesyl diphosphate -> dansyl-G-(S-(2E,6E)-farnesyl)CVHS + diphosphate (assay at pH 7.8, 25°C); dansyl-GCVIA + (2E,6E)-farnesyl diphosphate -> dansyl-G-(S-(2E,6E)-farnesyl)CVIA + diphosphate (assay at pH 7.8, 25°C); dansyl-GCVIM + (2E,6E)-farnesyl diphosphate -> dansyl-G-(S-(2E,6E)-farnesyl)CVIM + diphosphate (assay at pH 7.8, 25°C); dansyl-GCVIQ + (2E,6E)-farnesyl diphosphate -> dansyl-G-(S-(2E,6E)-farnesyl)CVIQ + diphosphate (assay at pH 7.8, 25°C); dansyl-GCVIS + (2E,6E)-farnesyl diphosphate -> dansyl-G-(S-(2E,6E)-farnesyl)CVIS + diphosphate (assay at pH 7.8, 25°C); dansyl-GCVKA + (2E,6E)-farnesyl diphosphate -> dansyl-G-(S-(2E,6E)-farnesyl)CVKA + diphosphate (assay at pH 7.8, 25°C); dansyl-GCVKLQ + (2E,6E)-farnesyl diphosphate -> dansyl-G-(S-(2E,6E)-farnesyl)CVLQ + diphosphate (assay at pH 7.8, 25°C)
Substrates and products: dansyl-GCVKM + (2E,6E)-farnesyl diphosphate -> dansyl-G-(S-(2E,6E)-farnesyl)CVKM + diphosphate (assay at pH 7.8, 25°C); dansyl-GCVKQ + (2E,6E)-farnesyl diphosphate -> dansyl-G-(S-(2E,6E)-farnesyl)CVKQ + diphosphate (assay at pH 7.8, 25°C); dansyl-GCVKS + (2E,6E)-farnesyl diphosphate -> dansyl-G-(S-(2E,6E)-farnesyl)CVKS + diphosphate (assay at pH 7.8, 25°C); dansyl-GCVLA + (2E,6E)-farnesyl diphosphate -> dansyl-G-(S-(2E,6E)-farnesyl)CVLA + diphosphate (assay at pH 7.8, 25°C); dansyl-GCVLM + (2E,6E)-farnesyl diphosphate -> dansyl-G-(S-(2E,6E)-farnesyl)CVLM + diphosphate (assay at pH 7.8, 25°C); dansyl-GCVLS + (2E,6E)-farnesyl diphosphate -> dansyl-G-(S-(2E,6E)-farnesyl)CVLS + diphosphate (assay at pH 7.8, 25°C); dansyl-GCVMA + (2E,6E)-farnesyl diphosphate -> dansyl-G-(S-(2E,6E)-farnesyl)CVMA + diphosphate (assay at pH 7.8, 25°C); dansyl-GCVMM + (2E,6E)-farnesyl diphosphate -> dansyl-G-(S-(2E,6E)-farnesyl)CVMM + diphosphate (assay at pH 7.8, 25°C); dansyl-GCVMQ + (2E,6E)-farnesyl diphosphate -> dansyl-G-(S-(2E,6E)-farnesyl)CVMQ + diphosphate (assay at pH 7.8, 25°C); dansyl-GCVMS + (2E,6E)-farnesyl diphosphate -> dansyl-G-(S-(2E,6E)-farnesyl)CVMS + diphosphate (assay at pH 7.8, 25°C); dansyl-GCVNA + (2E,6E)-farnesyl diphosphate -> dansyl-G-(S-(2E,6E)-farnesyl)CVNA + diphosphate (assay at pH 7.8, 25°C); dansyl-GCVNM + (2E,6E)-farnesyl diphosphate -> dansyl-G-(S-(2E,6E)-farnesyl)CVNM + diphosphate (assay at pH 7.8, 25°C); dansyl-GCVNQ + (2E,6E)-farnesyl diphosphate -> dansyl-G-(S-(2E,6E)-farnesyl)CVNQ + diphosphate (assay at pH 7.8, 25°C); dansyl-GCVNS + (2E,6E)-farnesyl diphosphate -> dansyl-G-(S-(2E,6E)-farnesyl)CVNS + diphosphate (assay at pH 7.8, 25°C); dansyl-GCVPA + (2E,6E)-farnesyl diphosphate -> dansyl-G-(S-(2E,6E)-farnesyl)CVPA + diphosphate (assay at pH 7.8, 25°C); dansyl-GCVPM + (2E,6E)-farnesyl diphosphate -> dansyl-G-(S-(2E,6E)-farnesyl)CVPM + diphosphate (assay at pH 7.8, 25°C); dansyl-GCVPQ + (2E,6E)-farnesyl diphosphate -> dansyl-G-(S-(2E,6E)-farnesyl)CVPQ + diphosphate (assay at pH 7.8, 25°C); dansyl-GCVPS + (2E,6E)-farnesyl diphosphate -> dansyl-G-(S-(2E,6E)-farnesyl)CVPS + diphosphate (assay at pH 7.8, 25°C); dansyl-GCVQA + (2E,6E)-farnesyl diphosphate -> dansyl-G-(S-(2E,6E)-farnesyl)CVQA + diphosphate (assay at pH 7.8, 25°C); dansyl-GCVQM + (2E,6E)-farnesyl diphosphate -> dansyl-G-(S-(2E,6E)-farnesyl)CVQM + diphosphate (assay at pH 7.8, 25°C); dansyl-GCVQQ + (2E,6E)-farnesyl diphosphate -> dansyl-G-(S-(2E,6E)-farnesyl)CVQQ + diphosphate (assay at pH 7.8, 25°C); dansyl-GCVQs + (2E,6E)-farnesyl diphosphate -> dansyl-G-(S-(2E,6E)-farnesyl)CVQS + diphosphate (assay at pH 7.8, 25°C); dansyl-GCVSA + (2E,6E)-farnesyl diphosphate -> dansyl-G-(S-(2E,6E)-farnesyl)CVSA + diphosphate (assay at pH 7.8, 25°C); dansyl-GCVSM + (2E,6E)-farnesyl diphosphate -> dansyl-G-(S-(2E,6E)-farnesyl)CVSM + diphosphate (assay at pH 7.8, 25°C); dansyl-GCVSQ + (2E,6E)-farnesyl diphosphate -> dansyl-G-(S-(2E,6E)-farnesyl)CVSQ + diphosphate (assay at pH 7.8, 25°C); dansyl-GCVSS + (2E,6E)-farnesyl diphosphate -> dansyl-G-(S-(2E,6E)-farnesyl)CVSS + diphosphate (assay at pH 7.8, 25°C); dansyl-GCVTA + (2E,6E)-farnesyl diphosphate -> dansyl-G-(S-(2E,6E)-farnesyl)CVTA + diphosphate (assay at pH 7.8, 25°C); dansyl-GCVTM + (2E,6E)-farnesyl diphosphate -> dansyl-G-(S-(2E,6E)-farnesyl)CVTM + diphosphate (assay at pH 7.8, 25°C); dansyl-GCVTQ + (2E,6E)-farnesyl diphosphate -> dansyl-G-(S-(2E,6E)-farnesyl)CVTQ + diphosphate (assay at pH 7.8, 25°C); dansyl-GCVTS + (2E,6E)-farnesyl diphosphate -> dansyl-G-(S-(2E,6E)-farnesyl)CVTS + diphosphate (assay at pH 7.8, 25°C); dansyl-GCVVA + (2E,6E)-farnesyl diphosphate -> dansyl-G-(S-(2E,6E)-farnesyl)CVVA + diphosphate (assay at pH 7.8, 25°C); dansyl-GCVVM + (2E,6E)-farnesyl diphosphate -> dansyl-G-(S-(2E,6E)-farnesyl)CVVM + diphosphate (assay at pH 7.8, 25°C); dansyl-GCVVQ + (2E,6E)-farnesyl diphosphate -> dansyl-G-(S-(2E,6E)-farnesyl)CVVQ + diphosphate (assay at pH 7.8, 25°C); dansyl-GCVVS + (2E,6E)-farnesyl diphosphate -> dansyl-G-(S-(2E,6E)-farnesyl)CVVS + diphosphate (assay at pH 7.8, 25°C)
Substrates and products: dansyl-GCVWA + (2E,6E)-farnesyl diphosphate -> dansyl-G-(S-(2E,6E)-farnesyl)CVWA + diphosphate (assay at pH 7.8, 25°C); dansyl-GCVWM + (2E,6E)-farnesyl diphosphate -> dansyl-G-(S-(2E,6E)-farnesyl)CVWM + diphosphate (assay at pH 7.8, 25°C); dansyl-GCVWQ + (2E,6E)-farnesyl diphosphate -> dansyl-G-(S-(2E,6E)-farnesyl)CVWQ + diphosphate (assay at pH 7.8, 25°C); dansyl-GCVWS + (2E,6E)-farnesyl diphosphate -> dansyl-G-(S-(2E,6E)-farnesyl)CVWS + diphosphate (assay at pH 7.8, 25°C); dansyl-GCVYA + (2E,6E)-farnesyl diphosphate -> dansyl-G-(S-(2E,6E)-farnesyl)CVYA + diphosphate (assay at pH 7.8, 25°C); dansyl-GCVYM + (2E,6E)-farnesyl diphosphate -> dansyl-G-(S-(2E,6E)-farnesyl)CVYM + diphosphate (assay at pH 7.8, 25°C); dansyl-GCVYQ + (2E,6E)-farnesyl diphosphate -> dansyl-G-(S-(2E,6E)-farnesyl)CVYQ + diphosphate (assay at pH 7.8, 25°C); dansyl-GCVYS + (2E,6E)-farnesyl diphosphate -> dansyl-G-(S-(2E,6E)-farnesyl)CVYS + diphosphate (assay at pH 7.8, 25°C)
kcat/KM: 0.004 mM-1 s-1 for dansyl-GCVDQ (assay at pH 7.8, 25°C); 0.004 mM-1 s-1 for dansyl-GCVEQ (assay at pH 7.8, 25°C); 0.004 mM-1 s-1 for dansyl-GCVDM (assay at pH 7.8, 25°C); 0.004 mM-1 s-1 for dansyl-GCVDA (value below, assay at pH 7.8, 25°C); 0.004 mM-1 s-1 for dansyl-GCVEA (value below, assay at pH 7.8, 25°C); 0.004 mM-1 s-1 for dansyl-GCVKA (value below, assay at pH 7.8, 25°C); 0.08 mM-1 s-1 for dansyl-GCVDS (assay at pH 7.8, 25°C); 0.27 mM-1 s-1 for dansyl-GCVKS (assay at pH 7.8, 25°C); 0.5 mM-1 s-1 for dansyl-GCVES (assay at pH 7.8, 25°C); 0.6 mM-1 s-1 for dansyl-GCVNA (assay at pH 7.8, 25°C); 0.7 mM-1 s-1 for dansyl-GCVEM (assay at pH 7.8, 25°C); 1.1 mM-1 s-1 for dansyl-GCVHA (assay at pH 7.8, 25°C); 1.3 mM-1 s-1 for dansyl-GCVKM (assay at pH 7.8, 25°C); 1.4 mM-1 s-1 for dansyl-GCVCS (assay at pH 7.8, 25°C); 1.6 mM-1 s-1 for dansyl-GCVGA (assay at pH 7.8, 25°C); 1.9 mM-1 s-1 for dansyl-GCVHS (assay at pH 7.8, 25°C); 1.9 mM-1 s-1 for dansyl-GCVKQ (assay at pH 7.8, 25°C); 2.1 mM-1 s-1 for dansyl-GCVYS (assay at pH 7.8, 25°C); 3.2 mM-1 s-1 for dansyl-GCVSA (assay at pH 7.8, 25°C); 3.4 mM-1 s-1 for dansyl-GCVPA (assay at pH 7.8, 25°C); 3.5 mM-1 s-1 for dansyl-GCVGS (assay at pH 7.8, 25°C); 3.6 mM-1 s-1 for dansyl-GCVNS (assay at pH 7.8, 25°C); 3.9 mM-1 s-1 for dansyl-GCVAA (assay at pH 7.8, 25°C); 4 mM-1 s-1 for dansyl-GCVHQ (assay at pH 7.8, 25°C); 5 mM-1 s-1 for dansyl-GCVWS (assay at pH 7.8, 25°C); 6.8 mM-1 s-1 for dansyl-GCVQA (assay at pH 7.8, 25°C); 7 mM-1 s-1 for dansyl-GCVHM (assay at pH 7.8, 25°C); 7 mM-1 s-1 for dansyl-GCVYA (assay at pH 7.8, 25°C); 9.4 mM-1 s-1 for dansyl-GCVGQ (assay at pH 7.8, 25°C); 10 mM-1 s-1 for dansyl-GCVQM (assay at pH 7.8, 25°C); 10 mM-1 s-1 for dansyl-GCVWA (assay at pH 7.8, 25°C); 11 mM-1 s-1 for dansyl-GCVTA (assay at pH 7.8, 25°C); 12 mM-1 s-1 for dansyl-GCVPQ (assay at pH 7.8, 25°C); 17 mM-1 s-1 for dansyl-GCVNQ (assay at pH 7.8, 25°C); 21 mM-1 s-1 for dansyl-GCVGM (assay at pH 7.8, 25°C); 22 mM-1 s-1 for dansyl-GCVSS (assay at pH 7.8, 25°C); 23 mM-1 s-1 for dansyl-GCVFS (assay at pH 7.8, 25°C); 26 mM-1 s-1 for dansyl-GCVNM (assay at pH 7.8, 25°C); 29 mM-1 s-1 for dansyl-GCVAQ (assay at pH 7.8, 25°C); 30 mM-1 s-1 for dansyl-GCVPM (assay at pH 7.8, 25°C); 32 mM-1 s-1 for dansyl-GCVQQ (assay at pH 7.8, 25°C); 33 mM-1 s-1 for dansyl-GCVSQ (assay at pH 7.8, 25°C); 35 mM-1 s-1 for dansyl-GCVAS (assay at pH 7.8, 25°C); 40 mM-1 s-1 for dansyl-GCVFA (assay at pH 7.8, 25°C); 45 mM-1 s-1 for dansyl-GCVQs (assay at pH 7.8, 25°C); 50 mM-1 s-1 for dansyl-GCVTQ (assay at pH 7.8, 25°C); 50 mM-1 s-1 for dansyl-GCVWQ (assay at pH 7.8, 25°C); 52 mM-1 s-1 for dansyl-GCVPS (assay at pH 7.8, 25°C); 60 mM-1 s-1 for dansyl-GCVKLQ (assay at pH 7.8, 25°C); 60 mM-1 s-1 for dansyl-GCVVQ (assay at pH 7.8, 25°C); 60 mM-1 s-1 for dansyl-GCVYQ (assay at pH 7.8, 25°C); 70 mM-1 s-1 for dansyl-GCVLA (assay at pH 7.8, 25°C); 70 mM-1 s-1 for dansyl-GCVSM (assay at pH 7.8, 25°C); 70 mM-1 s-1 for dansyl-GCVWM (assay at pH 7.8, 25°C); 80 mM-1 s-1 for dansyl-GCVAM (assay at pH 7.8, 25°C); 80 mM-1 s-1 for dansyl-GCVMA (assay at pH 7.8, 25°C); 90 mM-1 s-1 for dansyl-GCVVA (assay at pH 7.8, 25°C); 100 mM-1 s-1 for dansyl-GCVFM (assay at pH 7.8, 25°C); 100 mM-1 s-1 for dansyl-GCVTS (assay at pH 7.8, 25°C); 100 mM-1 s-1 for dansyl-GCVYM (assay at pH 7.8, 25°C); 110 mM-1 s-1 for dansyl-GCVIM (assay at pH 7.8, 25°C); 110 mM-1 s-1 for dansyl-GCVIQ (assay at pH 7.8, 25°C); 110 mM-1 s-1 for dansyl-GCVMQ (assay at pH 7.8, 25°C); 120 mM-1 s-1 for dansyl-GCVIA (assay at pH 7.8, 25°C); 130 mM-1 s-1 for dansyl-GCVFQ (assay at pH 7.8, 25°C); 130 mM-1 s-1 for dansyl-GCVIS (assay at pH 7.8, 25°C); 130 mM-1 s-1 for dansyl-GCVTM (assay at pH 7.8, 25°C); 150 mM-1 s-1 for dansyl-GCVVM (assay at pH 7.8, 25°C); 160 mM-1 s-1 for dansyl-GCVMS (assay at pH 7.8, 25°C); 170 mM-1 s-1 for dansyl-GCVLS (assay at pH 7.8, 25°C); 250 mM-1 s-1 for dansyl-GCVLM (assay at pH 7.8, 25°C); 270 mM-1 s-1 for dansyl-GCVMM (assay at pH 7.8, 25°C); 320 mM-1 s-1 for dansyl-GCVVS (assay at pH 7.8, 25°C)
Variants: S99betaA mutant, influence on forming hydrogen bonds of the side chains with peptide substrates; W102betaA mutant, influence on forming hydrogen bonds of the side chains with peptide substrates
pH optimum: 7.8 (assay at)
Temperature optimum: 25 °C (assay at)
Cloning: expression in Escherichia coli BL 21
Purification: DEAE-cellulose and anion-exchange columns
Names used: FTase; protein farnesyltransferase

Sousa, S.F.; Fernandes, P.A.; Ramos, M.J. Molecular dynamics simulations on the critical states of the farnesyltransferase enzyme (2009), Bioorg. Med. Chem., 17, 3369-3378.
Organisms: Rattus norvegicus
Crystal structure: molecular dynamics simulations to study enzyme flexibility in the 4 key intermediate states formed during the FTase catalytic mechanisms, ie. FTase resting state, binary complex FTase-FPP, ternary complex FTase-FPP-peptide, and product complex FTase-product. Relatively small-scale events such as substrate binding or product formation cause minor changes at the neighboring residues and corresponding helices, but ultimately induce much more dramatic effects on the more external regions of the enzyme

Duez, S.; Coudray, L.; Mouray, E.; Grellier, P.; Dubois, J. Towards the synthesis of bisubstrate inhibitors of protein farnesyltransferase: Synthesis and biological evaluation of new farnesylpyrophosphate analogues (2010), Bioorg. Med. Chem., 18, 543-556.
Organisms: Homo sapiens, Plasmodium falciparum, Saccharomyces cerevisiae, Trypanosoma brucei
Inhibitors (-): (2E,4E,8E)-5,9,13-trimethyltetradeca-2,4,8,12-tetraenoic acid [Homo sapiens, Saccharomyces cerevisiae]; (4E,8E)-2-(ethoxycarbonyl)-5,9,13-trimethyl-2-[3-(1-methyl-1H-imidazol-2-yl)propyl]tetradeca-4,8,12-trienoic acid [Homo sapiens, Trypanosoma brucei]; (4E,8E)-2-(ethoxycarbonyl)-5,9,13-trimethyl-2-[3-(1-methyl-1H-imidazol-2-yl)propyl]tetradeca-4,8,12-trienoic acid (50% growth inhibition at 0.004 mM) [Plasmodium falciparum]; (4E,8E)-5,9,13-trimethyl-N-(phenylsulfonyl)tetradeca-4,8,12-trienamide [Homo sapiens, Saccharomyces cerevisiae]; (4E,8E)-5,9,13-trimethyltetradeca-4,8,12-trienamide [Homo sapiens]; (4E,8E)-5,9,13-trimethyltetradeca-4,8,12-trienoic acid [Homo sapiens, Saccharomyces cerevisiae]; (4E,8E)-N-hydroxy-5,9,13-trimethyltetradeca-4,8,12-trienamide [Homo sapiens]; (6E,10E)-7,11,15-trimethyl-3-oxohexadeca-6,10,14-trienoic acid [Homo sapiens, Saccharomyces cerevisiae]; (7E,11E)-8,12,16-trimethyl-4-oxoheptadeca-7,11,15-trienoic acid [Homo sapiens, Saccharomyces cerevisiae]; 3-oxo-3-[[(2E,6E)-3,7,11-trimethyldodeca-2,6,10-trien-1-yl]oxy]propanoic acid [Homo sapiens, Saccharomyces cerevisiae]; 4-oxo-4-[[(2E,6E)-3,7,11-trimethyldodeca-2,6,10-trien-1-yl]oxy]butanoic acid [Homo sapiens, Saccharomyces cerevisiae]; 5-oxo-5-[[(2E,6E)-3,7,11-trimethyldodeca-2,6,10-trien-1-yl]oxy]pentanoic acid [Homo sapiens, Saccharomyces cerevisiae]; chaetomellic acid A [Homo sapiens, Saccharomyces cerevisiae]; methyl N-([2-[(1E,6E,10E)-4,4-bis(ethoxycarbonyl)-7,11,15-trimethylhexadeca-1,6,10,14-tetraen-1-yl]-1-methyl-1H-imidazol-5-yl]methyl)-L-valyl-L-phenylalanyl-L-methioninate (50% growth inhibition at 0.0011 mM) [Plasmodium falciparum]; methyl N-([2-[(1E,6E,10E)-4,4-bis(ethoxycarbonyl)-7,11,15-trimethylhexadeca-1,6,10,14-tetraen-1-yl]-1-methyl-1H-imidazol-5-yl]methyl)-L-valyl-L-phenylalanyl-L-methioninate [Trypanosoma brucei]; methyl N-([2-[(6E,10E)-4,4-bis(ethoxycarbonyl)-7,11,15-trimethylhexadeca-6,10,14-trien-1-yl]-1-methyl-1H-imidazol-5-yl]methyl)-L-valyl-L-phenylalanyl-L-methioninate (50% growth inhibition at 0.001 mM) [Plasmodium falciparum]; methyl N-([2-[(6E,10E)-4,4-bis(ethoxycarbonyl)-7,11,15-trimethylhexadeca-6,10,14-trien-1-yl]-1-methyl-1H-imidazol-5-yl]methyl)-L-valyl-L-phenylalanyl-L-methioninate [Trypanosoma brucei]; N-([2-[(1E,6E,10E)-4-carboxy-4-(ethoxycarbonyl)-7,11,15-trimethylhexadeca-1,6,10,14-tetraen-1-yl]-1-methyl-1H-imidazol-5-yl]methyl)-L-valyl-L-phenylalanyl-L-methionine [Homo sapiens]; N-([2-[(1E,6E,10E)-4-carboxy-4-(ethoxycarbonyl)-7,11,15-trimethylhexadeca-1,6,10,14-tetraen-1-yl]-1-methyl-1H-imidazol-5-yl]methyl)-L-valyl-L-phenylalanyl-L-methionine (50% growth inhibition at 0.0172 mM) [Plasmodium falciparum]; N-([2-[(6E,10E)-4-carboxy-4-(ethoxycarbonyl)-7,11,15-trimethylhexadeca-6,10,14-trien-1-yl]-1-methyl-1H-imidazol-5-yl]methyl)-L-valyl-L-phenylalanyl-L-methionine [Homo sapiens]; N-([2-[(6E,10E)-4-carboxy-4-(ethoxycarbonyl)-7,11,15-trimethylhexadeca-6,10,14-trien-1-yl]-1-methyl-1H-imidazol-5-yl]methyl)-L-valyl-L-phenylalanyl-L-methionine (50% growth inhibition at 0.0314 mM) [Plasmodium falciparum]; [(2E,6E)-3,7,11-trimethyldodeca-2,6,10-trien-1-ylidene]propanedioic acid [Homo sapiens, Saccharomyces cerevisiae]; [(2E,6E)-3,7,11-trimethyldodeca-2,6,10-trien-1-yl]propanedioic acid [Homo sapiens, Saccharomyces cerevisiae]; [(4E,8E)-5,9,13-trimethyltetradeca-4,8,12-trienoyl]sulfamic acid [Homo sapiens, Saccharomyces cerevisiae]; [3-(1-methyl-1H-imidazol-2-yl)propyl][(2E,6E)-3,7,11-trimethyldodeca-2,6,10-trien-1-yl]propanedioic acid [Homo sapiens, Plasmodium falciparum, Trypanosoma brucei]; [[(2E,4E,8E)-5,9,13-trimethyltetradeca-2,4,8,12-tetraenoyl]amino]propanedioic acid [Saccharomyces cerevisiae]; [[(2E,6E)-3,7,11-trimethyldodeca-2,6,10-trien-1-yl]oxy]propanedioic acid [Homo sapiens, Saccharomyces cerevisiae]; [[(4E,8E)-5,9,13-trimethyltetradeca-4,8,12-trienoyl]amino]propanedioic acid [Homo sapiens, Saccharomyces cerevisiae]
IC50: 0.000175 mM for chaetomellic acid A (30°C, pH 7.5) [Homo sapiens]; 0.00024 mM for N-([2-[(6E,10E)-4-carboxy-4-(ethoxycarbonyl)-7,11,15-trimethylhexadeca-6,10,14-trien-1-yl]-1-methyl-1H-imidazol-5-yl]methyl)-L-valyl-L-phenylalanyl-L-methionine (30°C, pH 7.5) [Homo sapiens]; 0.00034 mM for chaetomellic acid A (30°C, pH 7.5) [Saccharomyces cerevisiae]; 0.00064 mM for N-([2-[(1E,6E,10E)-4-carboxy-4-(ethoxycarbonyl)-7,11,15-trimethylhexadeca-1,6,10,14-tetraen-1-yl]-1-methyl-1H-imidazol-5-yl]methyl)-L-valyl-L-phenylalanyl-L-methionine (30°C, pH 7.5) [Homo sapiens]; 0.00088 mM for [(2E,6E)-3,7,11-trimethyldodeca-2,6,10-trien-1-yl]propanedioic acid (30°C, pH 7.5) [Homo sapiens]; 0.0009 mM for [(2E,6E)-3,7,11-trimethyldodeca-2,6,10-trien-1-ylidene]propanedioic acid (30°C, pH 7.5) [Homo sapiens]; 0.004 mM for [(2E,6E)-3,7,11-trimethyldodeca-2,6,10-trien-1-yl]propanedioic acid (30°C, pH 7.5) [Saccharomyces cerevisiae]; 0.005 mM for [[(2E,6E)-3,7,11-trimethyldodeca-2,6,10-trien-1-yl]oxy]propanedioic acid (30°C, pH 7.5) [Saccharomyces cerevisiae]; 0.01 mM for [[(2E,6E)-3,7,11-trimethyldodeca-2,6,10-trien-1-yl]oxy]propanedioic acid (30°C, pH 7.5) [Homo sapiens]; 0.015 mM for (7E,11E)-8,12,16-trimethyl-4-oxoheptadeca-7,11,15-trienoic acid (30°C, pH 7.5) [Saccharomyces cerevisiae]; 0.021 mM for [3-(1-methyl-1H-imidazol-2-yl)propyl][(2E,6E)-3,7,11-trimethyldodeca-2,6,10-trien-1-yl]propanedioic acid (30°C, pH 7.5) [Homo sapiens]; 0.035 mM for 5-oxo-5-[[(2E,6E)-3,7,11-trimethyldodeca-2,6,10-trien-1-yl]oxy]pentanoic acid (30°C, pH 7.5) [Saccharomyces cerevisiae]; 0.04 mM for (2E,4E,8E)-5,9,13-trimethyltetradeca-2,4,8,12-tetraenoic acid (30°C, pH 7.5) [Saccharomyces cerevisiae]; 0.042 mM for (4E,8E)-5,9,13-trimethyltetradeca-4,8,12-trienoic acid (30°C, pH 7.5) [Saccharomyces cerevisiae]; 0.06 mM for (7E,11E)-8,12,16-trimethyl-4-oxoheptadeca-7,11,15-trienoic acid (30°C, pH 7.5) [Homo sapiens]; 0.06 mM for 5-oxo-5-[[(2E,6E)-3,7,11-trimethyldodeca-2,6,10-trien-1-yl]oxy]pentanoic acid (30°C, pH 7.5) [Homo sapiens]; 0.06 mM for [[(4E,8E)-5,9,13-trimethyltetradeca-4,8,12-trienoyl]amino]propanedioic acid (30°C, pH 7.5) [Homo sapiens]; 0.08 mM for (6E,10E)-7,11,15-trimethyl-3-oxohexadeca-6,10,14-trienoic acid (30°C, pH 7.5) [Saccharomyces cerevisiae]; 0.08 mM for 3-oxo-3-[[(2E,6E)-3,7,11-trimethyldodeca-2,6,10-trien-1-yl]oxy]propanoic acid (30°C, pH 7.5) [Saccharomyces cerevisiae]; 0.085 mM for [(4E,8E)-5,9,13-trimethyltetradeca-4,8,12-trienoyl]sulfamic acid (30°C, pH 7.5) [Homo sapiens]; 0.1 mM for 4-oxo-4-[[(2E,6E)-3,7,11-trimethyldodeca-2,6,10-trien-1-yl]oxy]butanoic acid (30°C, pH 7.5) [Saccharomyces cerevisiae]; 0.13 mM for (2E,4E,8E)-5,9,13-trimethyltetradeca-2,4,8,12-tetraenoic acid (30°C, pH 7.5) [Homo sapiens]; 0.13 mM for 4-oxo-4-[[(2E,6E)-3,7,11-trimethyldodeca-2,6,10-trien-1-yl]oxy]butanoic acid (30°C, pH 7.5) [Homo sapiens]; 0.16 mM for 3-oxo-3-[[(2E,6E)-3,7,11-trimethyldodeca-2,6,10-trien-1-yl]oxy]propanoic acid (30°C, pH 7.5) [Homo sapiens]; 0.17 mM for (4E,8E)-5,9,13-trimethyltetradeca-4,8,12-trienoic acid (30°C, pH 7.5) [Homo sapiens]; 0.2 mM for (4E,8E)-5,9,13-trimethyl-N-(phenylsulfonyl)tetradeca-4,8,12-trienamide (30°C, pH 7.5) [Saccharomyces cerevisiae]; 0.2 mM for (6E,10E)-7,11,15-trimethyl-3-oxohexadeca-6,10,14-trienoic acid (30°C, pH 7.5) [Homo sapiens]; 0.2 mM for [(4E,8E)-5,9,13-trimethyltetradeca-4,8,12-trienoyl]sulfamic acid (30°C, pH 7.5) [Saccharomyces cerevisiae]; 0.2 mM for [[(4E,8E)-5,9,13-trimethyltetradeca-4,8,12-trienoyl]amino]propanedioic acid (30°C, pH 7.5) [Saccharomyces cerevisiae]; 0.2 mM for (4E,8E)-5,9,13-trimethyl-N-(phenylsulfonyl)tetradeca-4,8,12-trienamide (value above, 30°C, pH 7.5) [Homo sapiens]; 0.2 mM for (4E,8E)-5,9,13-trimethyltetradeca-4,8,12-trienamide (value above, 30°C, pH 7.5) [Homo sapiens]
pH optimum: 7.5 (assay at) [Homo sapiens, Saccharomyces cerevisiae, Trypanosoma brucei, Plasmodium falciparum]
Temperature optimum: 30 °C (assay at) [Homo sapiens, Saccharomyces cerevisiae, Trypanosoma brucei, Plasmodium falciparum]
Names used: FTase [Homo sapiens, Saccharomyces cerevisiae, Trypanosoma brucei, Plasmodium falciparum]; protein farnesyltransferase [Homo sapiens, Saccharomyces cerevisiae, Trypanosoma brucei, Plasmodium falciparum]

DeGraw, A.J.; Hast, M.A.; Xu, J.; Mullen, D.; Beese, L.S.; Barany, G.; Distefano, M.D. Caged protein prenyltransferase substrates: tools for understanding protein prenylation (2008), Chem. Biol. Drug Des., 72, 171-181.
Organisms: Saccharomyces cerevisiae
Substrates and products: dansyl-GCVIA + (2E,6E)-farnesyl diphosphate -> dansyl-G-(S-(2E,6E)-farnesyl)CVIA + diphosphate (100% enzyme activity, specific activity 0.765 microM/min); dansyl-GCVIA + 1-(4,5-dimethoxy-nitrophenyl)ethyl (2E,6E)-farnesyl diphosphate -> ? (7.6% enzyme activity, specific activity 0.058 microM/min); dansyl-GCVIA + 2-nitrophenyl (2E,6E)-farnesyl diphosphate -> ? (14% enzyme activity, specific activity 0.104 microM/min)
Subunits: heterodimer
Cloning: expression in Escherichia coli
Names used: PFTase; protein farnesyltransferase; rFPTase

Hast, M.A.; Fletcher, S.; Cummings, C.G.; Pusateri, E.E.; Blaskovich, M.A.; Rivas, K.; Gelb, M.H.; Van Voorhis, W.C.; Sebti, S.M.; Hamilton, A.D.; Beese, L.S. Structural basis for binding and selectivity of antimalarial and anticancer ethylenediamine inhibitors to protein farnesyltransferase (2009), Chem. Biol., 16, 181-192.
Organisms: Homo sapiens, Plasmodium falciparum, Rattus norvegicus
Inhibitors (-): 3-[3-[2-([2-[1-(tert-butoxycarbonyl)piperidin-4-yl]-1-([(4-cyanophenyl)[(1-methyl-1H-imidazol-5-yl)methyl]amino]methyl)ethyl]sulfamoyl)benzyl]phenyl]propanoic acid [Homo sapiens, Plasmodium falciparum]; N-(1-benzyl-2-[(4-cyanophenyl)[(1-methyl-1H-imidazol-5-yl)methyl]amino]ethyl)-1-methyl-1H-imidazole-4-sulfonamide [Homo sapiens, Plasmodium falciparum]; N-(1-benzyl-2-[(4-cyanophenyl)[(1-methyl-1H-imidazol-5-yl)methyl]amino]ethyl)-2-methylbenzenesulfonamide [Homo sapiens, Plasmodium falciparum]; tert-butyl 4-(3-[(4-cyanophenyl)[(1-methyl-1H-imidazol-5-yl)methyl]amino]-2-[[(1-methyl-1H-imidazol-4-yl)sulfonyl]amino]propyl)piperidine-1-carboxylate [Homo sapiens, Plasmodium falciparum]; tert-butyl 4-(3-[(4-cyanophenyl)[(1-methyl-1H-imidazol-5-yl)methyl]amino]-2-[[(2-methylphenyl)sulfonyl]amino]propyl)piperidine-1-carboxylate [Homo sapiens, Plasmodium falciparum]
IC50: 0.0000005 mM for N-(1-benzyl-2-[(4-cyanophenyl)[(1-methyl-1H-imidazol-5-yl)methyl]amino]ethyl)-1-methyl-1H-imidazole-4-sulfonamide [Plasmodium falciparum]; 0.0000012 mM for tert-butyl 4-(3-[(4-cyanophenyl)[(1-methyl-1H-imidazol-5-yl)methyl]amino]-2-[[(1-methyl-1H-imidazol-4-yl)sulfonyl]amino]propyl)piperidine-1-carboxylate [Plasmodium falciparum]; 0.000003 mM for tert-butyl 4-(3-[(4-cyanophenyl)[(1-methyl-1H-imidazol-5-yl)methyl]amino]-2-[[(2-methylphenyl)sulfonyl]amino]propyl)piperidine-1-carboxylate [Plasmodium falciparum]; 0.000005 mM for N-(1-benzyl-2-[(4-cyanophenyl)[(1-methyl-1H-imidazol-5-yl)methyl]amino]ethyl)-2-methylbenzenesulfonamide [Plasmodium falciparum]; 0.000056 mM for N-(1-benzyl-2-[(4-cyanophenyl)[(1-methyl-1H-imidazol-5-yl)methyl]amino]ethyl)-1-methyl-1H-imidazole-4-sulfonamide [Homo sapiens]; 0.00007 mM for 3-[3-[2-([2-[1-(tert-butoxycarbonyl)piperidin-4-yl]-1-([(4-cyanophenyl)[(1-methyl-1H-imidazol-5-yl)methyl]amino]methyl)ethyl]sulfamoyl)benzyl]phenyl]propanoic acid [Plasmodium falciparum]; 0.00016 mM for N-(1-benzyl-2-[(4-cyanophenyl)[(1-methyl-1H-imidazol-5-yl)methyl]amino]ethyl)-2-methylbenzenesulfonamide [Homo sapiens]; 0.0008 mM for 3-[3-[2-([2-[1-(tert-butoxycarbonyl)piperidin-4-yl]-1-([(4-cyanophenyl)[(1-methyl-1H-imidazol-5-yl)methyl]amino]methyl)ethyl]sulfamoyl)benzyl]phenyl]propanoic acid [Homo sapiens]; 0.0037 mM for tert-butyl 4-(3-[(4-cyanophenyl)[(1-methyl-1H-imidazol-5-yl)methyl]amino]-2-[[(1-methyl-1H-imidazol-4-yl)sulfonyl]amino]propyl)piperidine-1-carboxylate [Homo sapiens]; 0.00405 mM for tert-butyl 4-(3-[(4-cyanophenyl)[(1-methyl-1H-imidazol-5-yl)methyl]amino]-2-[[(2-methylphenyl)sulfonyl]amino]propyl)piperidine-1-carboxylate [Homo sapiens]
Function: physiological function (posttranslational modification of proteins involved in intracellular signal transduction network) [Homo sapiens, Rattus norvegicus, Plasmodium falciparum]
Names used: FTase [Homo sapiens, Rattus norvegicus, Plasmodium falciparum]; hFTase [Homo sapiens]; protein farnesyltransferase [Homo sapiens, Rattus norvegicus, Plasmodium falciparum]; rFTase [Rattus norvegicus]